CHRM2-SET complex
Homo sapiens, CORUM

Functions: G protein-coupled receptor signaling pathway; G protein-coupled acetylcholine receptor signaling pathway
Cell line: CHO cells
Purification: coimmunoprecipitation; gst pull down
Reference: PMID 17065150

Subunits (2):
- SET (SET nuclear proto-oncogene): Protein SET
- CHRM2 (cholinergic receptor muscarinic 2): Muscarinic acetylcholine receptor M2
